RARB (retinoic acid receptor, beta)
Signalling relations curated in SPIKE. Organism: Homo sapiens.

- Member of: RAR (family)
- Upstream: RARA regulates (effect not stated) RARB by transcription regulation [Balmer 2005, PMID 16081280] [Sucov 1990, PMID 2164682]
- Upstream: RARB regulates (effect not stated) RARB by transcription regulation [Balmer 2005, PMID 16081280]
- Upstream: RARB activates (+) RARB by transcription regulation [de The 1990, PMID 2153268]
- Downstream: RARB regulates (effect not stated) RARB by transcription regulation [Balmer 2005, PMID 16081280]
- Downstream: RARB activates (+) RXRG by transcription regulation [Barger 1997, PMID 9006910]
- Downstream: RARB activates (+) RARB by transcription regulation [de The 1990, PMID 2153268]
- Downstream: RARB activates (+) RARG by transcription regulation [Lehmann 1992, PMID 1320193]
- Interacts with: NCOR1 [PMID 9531570, 10336495]; FOS [PMID 2176152]; CEBPB [PMID 9817600]; PRKD2 (Y2H) [PMID 15231748]; NR4A2 [PMID 7705655]; JUN [PMID 1648728]; NRIP1 [PMID 12403842]; EP300 [PMID 8779723]; NCOA1 [PMID 8754792]; SP1 [PMID 10361124]; RXRA [PMID 1310351]; RXRB [PMID 1310259]; RXRG [PMID 16189514]; CEBPA [PMID 9817600]; SMAD2 (Y2H) [PMID 15231748]